Pathway figure: Genome-Wide Identification of Maize Protein Arginine Methyltransferase Genes and Functional Analysis of ZmPRMT1 Reveal Essential Roles in Arabidopsis Flowering Regulation and Abiotic Stress Tolerance
Paper: Genome-Wide Identification of Maize Protein Arginine Methyltransferase Genes and Functional Analysis of ZmPRMT1 Reveal Essential Roles in Arabidopsis Flowering Regulation and Abiotic Stress Tolerance. Qiqi Ling, et al. Int J Mol Sci. 2022 Nov;23(21):12793. PMC9655960, F13

Caption: Hypothetical model showing the overexpression of ZmPRMT1 results in improved resistance under heat stress in Arabidopsis involving proline metabolism pathway. The pathway of proline metabolism. Glu glutamic acid, GSA glutamate-1-semi-aldehyde, P5C pyrroline-5-carboxylate, P5CS1 delta-1-pyrroline-5-carboxylate synthase1, P5CR pyrroline-5-carboxylate reductase, P5CDH delta-1-pyrroline-5-carboxylate dehydrogenase, ProDH proline dehydrogenase. Overexpression of ZmPRMT1 in Arabidopsis leads to upregulation of the expression levels of P5CS1 and P5CR gene in proline synthesis pathway while downregulation of the expression levels of P5CDH and PDH gene in the proline degradation pathway. Finally, proline accumulation increased. H4R3sme2 is one of the possible targets for ZmPRMT1 to function. The upregulation of gene expression levels is represented by red font, whereas downregulation of gene expression levels is represented by green font. The arrows indicate positive modulation, and the “T” bars indicate negative modulation. The dashed lines represent assumed interactions.
